Organism: Homo sapiens
Source: CORUM
Purification: molecular sieving
Reference: PMID 12665591

Subunits (8):
- ACTL6A (actin like 6A): Actin-like protein 6A
- ARID1A (AT-rich interaction domain 1A): AT-rich interactive domain-containing protein 1A
- SMARCA2 (SWI/SNF related BAF chromatin remodeling complex subunit ATPase 2): Probable global transcription activator SNF2L2
- SMARCB1 (SWI/SNF related BAF chromatin remodeling complex subunit B1): SWI/SNF-related matrix-associated actin-dependent regulator of chromatin subfamily B member 1
- SMARCC1 (SWI/SNF related BAF chromatin remodeling complex subunit C1): SWI/SNF complex subunit SMARCC1
- SMARCC2 (SWI/SNF related BAF chromatin remodeling complex subunit C2): SWI/SNF complex subunit SMARCC2
- SMARCD1 (SWI/SNF related BAF chromatin remodeling complex subunit D1): SWI/SNF-related matrix-associated actin-dependent regulator of chromatin subfamily D member 1
- SMARCE1 (SWI/SNF related BAF chromatin remodeling complex subunit E1): SWI/SNF-related matrix-associated actin-dependent regulator of chromatin subfamily E member 1

Complex: BAF complex
BAF complex belongs to chromatin remodeling complexes. Since the authors did not specify SMARCA, we used SMARCA2.
Synonyms: SWI/SNF-A complex
Functions: DNA binding; chromosome; DNA topological change; positive regulation of DNA-templated transcription; chromosome organization
